Candidate Homo sapiens genes, from OCR of the figure and alias matching: MDM2, TP53, MAPK1, IL20, MAPK3

Caption: Ell3 expression leads to the suppression of MDM2 expression and activation of the IL20 mediated ERK1/2 signaling pathway. Due to the low level of MDM2, p53 is not ubiquitinated following CDDP treatment. Additional ERK1/2 is phosphorylated following CDDP treatment, resulting in increased binding affinity of NQO1 to p53. The synergistic effect of suppressing the MDM2 pathway and enhancing the IL20 pathway causes rapid stabilization of p53 in Ell3-overexpressing breast cancer cells following CDDP treatment.
Paper: Ell3 stabilizes p53 following CDDP treatment via its effects on ubiquitin-dependent and -independent proteasomal degradation pathways in breast cancer cells. Hee-Jin Ahn, et al. Oncotarget. 2015 Dec 29;6(42):44523-44537. PMC4792573, F6
Pathway figure: Ell3 stabilizes p53 following CDDP treatment via its effects on ubiquitin-dependent and -independent proteasomal degradation pathways in breast cancer cells
